# ATM (ATM serine/threonine kinase)

Organism: Homo sapiens
Source: Phospho.ELM

Substrates and sites (29):
- ABL1 (ABL proto-oncogene 1, non-receptor tyrosine kinase): S446
- ATF2 (activating transcription factor 2): S472 MADQSTEPALSQIVMAPSSQS; S480 ALSQIVMAPSSQSQPSGS; PMID 15916964
- ATM (ATM serine/threonine kinase): S1981 EKRSLAFEEGSQSTTISSLSE; PMID 12556884
- BLM (BLM RecQ like helicase): T99 FFKNAPAGQETQRGGSKSLLP; PMID 11375976
- BRCA1 (BRCA1 DNA repair associated): S1330 SSKQMRHQSESQGVGLSDKEL; S1387 SVSEDCSGLSSQSDILTTQQR; S1423 ELEAVLEQHGSQPSNSYPSII; S1457 QSTSEKAVLTSQKSSEYPISQ; S1466 TSQKSSEYPISQNPEGLSADK; S1497 KNKEPGVERSSPSKCPSLDDR; S1524 SGSLQNRNYPSQEELIKVVDV; PMID 10550055, 12183412, 11278964
- CHEK1 (checkpoint kinase 1): S317 SSEENVKYSSSQPEPRTGLSL; S345 IDKLVQGISFSQPTCPDHMLL; PMID 11252893, 15533933
- CHEK2 (checkpoint kinase 2): S19 AQQSHGSSACSQPHGSVTQSQ; T26 SACSQPHGSVTQSQGSSSQSQ; S28 CSQPHGSVTQSQGSSSQSQGI; S33 GSVTQSQGSSSQSQGISSSST; S35 VTQSQGSSSQSQGISSSSTST; S50 SSSTSTMPNSSQSSHSSSGTL; T68 GTLSSLETVSTQELYSIPEDQ; PMID 10973490
- CREB1 (cAMP responsive element binding protein 1): S111 QISTIAESEDSQESVDSVTDS; S121 SQESVDSVTDSQKRREILSRR; PMID 15073328, 16293623
- E2F1 (E2F transcription factor 1): S31 GAGALRLLDSSQIVIISAAQD; PMID 11459832
- EIF4EBP1 (eukaryotic translation initiation factor 4E binding protein 1): S8 MSGGSSCSQTPSRAIPAT; S112 PEDKRAGGEESQFEMDI; PMID 10713094, 11146653
- FANCD2 (FA complementation group D2): S222 ITSLPEILGDSQHADVGKELS; S1257 KKIEPGTAADSQQIHEEKLLY; PMID 12086603
- H2AX (H2A.X variant histone): S140 PSGGKKATQASQEY; PMID 11571274
- IKBKG (inhibitor of nuclear factor kappa B kinase regulatory subunit gamma): S85 RCEELLHFQASQREEKEFLMC; PMID 16497931
- LIG4 (DNA ligase 4): S199 MIIKDLKLGVSQQTIFSVFHN; PMID 10608806
- MDM2 (MDM2 proto-oncogene): S395 ASQSQESEDYSQPSTSSSIIY; PMID 11331603
- MRE11 (MRE11 double strand break repair nuclease): S264 TKNEQQLFYISQPGSSVVTSL; PMID 10608806
- NBN (nibrin): S278 TCVVDTGITNSQTLIPDCQKK; S343 LKTTTPGPSLSQGVSVDEKLM; S397 SKMEQKFRMLSQDAPTVKESC; PMID 10839544, 15279770, 10839545
- NFAT5 (nuclear factor of activated T cells 5): S1197 PISHIQTPMLSQEQAQPPQQG; S1247 SIVAMQSNSPSQEQQQQQQQQ; S1367 QIQLVQGSPSSQEQQVTLFLS; PMID 15173573
- RAD17 (RAD17 checkpoint clamp loader component): S646 TVPETWSLPLSQNSASELPAS; S656 SQNSASELPASQPQPFSAQGD; PMID 10608806
- RAD50 (RAD50 double strand break repair protein): S635 YEDKLFDVCGSQDFESDLDRL; PMID 17570479
- RAD9A (RAD9 checkpoint clamp component A): S272 LATLSDTDSHSQDLGSPERHQ; PMID 11278446
- RBBP8 (RB binding protein 8, endonuclease): S664 QWSIDPGADLSQYKMDVTVID; S745 EYESCLADSFSQAADEEEELS; PMID 10910365
- RPA2 (replication protein A2): T21 SSSYGGAGGYTQSPGGFGSPA; PMID 14872059
- SMC1A (structural maintenance of chromosomes 1A): S957 MDDISQEEGSSQGEDSVSGSQ; S966 SSQGEDSVSGSQRISSIYARE; PMID 11877377
- STK11 (serine/threonine kinase 11): T363 LFDIEDDIIYTQDFTVPGQVP; PMID 12234250
- TERF1 (telomeric repeat binding factor 1): S219 PFKSKLLMIISQKDTFHSFFQ; PMID 11375976
- TP53 (tumor protein p53): S15 QSDPSVEPPLSQETFSDLWKL; S46 PSQAMDDLMLSPDDIEQWFTE; PMID 11875057, 20123963
- TP53BP1 (tumor protein p53 binding protein 1): S6 MDPTGSQLDSDFSQQD; S25 QDTPCLIIEDSQPESQVLEDD; S29 CLIIEDSQPESQVLEDDSGSH; S784 PLEGVEKCSDSQSWEDIAPEI; PMID 12697768
- WRN (WRN RecQ like helicase): S1141 VQSPEKAYSSSQPVISAQEQE; S1292 LPLMTIGMHLSQAVKAGCPLD; PMID 11252893, 10839545, 10608806
